Enzyme class EC 2.7.9.-: Transferases > Transferring phosphorus-containing groups > Phosphotransferases with paired acceptors

Members:

- EC 2.7.9.1: pyruvate, phosphate dikinase. pyruvate + phosphate + ATP = phosphoenolpyruvate + AMP + diphosphate + H(+)
- EC 2.7.9.2: pyruvate, water dikinase. pyruvate + ATP + H2O = phosphoenolpyruvate + AMP + phosphate + 2 H(+)
- EC 2.7.9.3: selenide, water dikinase. hydrogenselenide + ATP + H2O = selenophosphate + AMP + phosphate + 2 H(+)
- EC 2.7.9.4: alpha-glucan, water dikinase. [(1->4)-alpha-D-glucosyl](n) + n ATP + n H2O = [(1->4)-6-phospho-alpha-D-glucosyl](n) + n AMP + n phosphate + 2n H(+)
- EC 2.7.9.5: phosphoglucan, water dikinase. [(1->4)-6-phospho-alpha-D-glucosyl](n) + n ATP + n H2O = [(1->4)-3,6-bisphospho-alpha-D-glucosyl](n) + n AMP + n phosphate + 2n H(+)
- EC 2.7.9.6: rifampicin phosphotransferase. rifampicin + ATP + H2O = 21-phosphorifampicin + AMP + phosphate + 2 H(+)
